Caption: Schematic illustration of this study. 6BIO treatment induced autophagy to exert an anti-aging effect by inhibiting mTOR and GSK-3β signaling.
Paper: 6-Bromoindirubin-3′-Oxime (6BIO) Suppresses the mTOR Pathway, Promotes Autophagy, and Exerts Anti-aging Effects in Rodent Liver. Donghao Guo, et al. Front Pharmacol. 2019;10:320. PMC6477879, F6
Pathway figure: Schematic illustration of this study
